3-O-{beta-D-GlcA-(1->[3)-alpha-D-Xyl-(1->3)-beta-D-GlcA-(1->](n)-4)-beta-D-Xyl-(1->4)-Rib-ol-P-Rib-ol-P-3-beta-D-GalNAc-(1->3)-beta-D-GlcNAc-(1->4)-O-6-P-alpha-D-Man}-L-Thr-[protein] + 3'-phosphoadenylyl sulfate = 3-O-{O-3-S-beta-D-GlcA-(1->[3)-alpha-D-Xyl-(1->3)-beta-D-GlcA-(1->](n)-4)-beta-D-Xyl-(1->4)-Rib-ol-P-Rib-ol-P-3-beta-D-GalNAc-(1->3)-beta-D-GlcNAc-(1->4)-O-6-P-alpha-D-Man}-L-Thr-[protein] + adenosine 3',5'-bisphosphate + H(+)
Rhea reaction RHEA:68304

Participants:
- 3-O-{beta-D-GlcA-(1->[3)-alpha-D-Xyl-(1->3)-beta-D-GlcA-(1->](n)-4)-beta-D-Xyl-(1->4)-Rib-ol-P-Rib-ol-P-3-beta-D-GalNAc-(1->3)-beta-D-GlcNAc-(1->4)-O-6-P-alpha-D-Man}-L-Thr-[protein]: POLYMER:17486; formula C47H77N3O44P3(C11H15O10)n, charge (-5)(-1)n; polymer of CHEBI:177355
- 3'-phosphoadenylyl sulfate [3'-phosphonato-5'-adenylyl sulfate(4−)]: CHEBI:58339; formula C10H11N5O13P2S, charge -4; SMILES Nc1ncnc2c1ncn2[C@@H]1O[C@H](COP(=O)([O-])OS(=O)(=O)[O-])[C@@H](OP(=O)([O-])[O-])[C@H]1O
- 3-O-{O-3-S-beta-D-GlcA-(1->[3)-alpha-D-Xyl-(1->3)-beta-D-GlcA-(1->](n)-4)-beta-D-Xyl-(1->4)-Rib-ol-P-Rib-ol-P-3-beta-D-GalNAc-(1->3)-beta-D-GlcNAc-(1->4)-O-6-P-alpha-D-Man}-L-Thr-[protein]: POLYMER:17487; formula C47H76N3O47P3S(C11H15O10)n, charge (-6)(-1)n; polymer of CHEBI:177363
- adenosine 3',5'-bisphosphate [adenosine 3',5'-bismonophosphate(4−)]: CHEBI:58343; formula C10H11N5O10P2, charge -4; SMILES Nc1ncnc2c1ncn2[C@@H]1O[C@H](COP(=O)([O-])[O-])[C@@H](OP(=O)([O-])[O-])[C@H]1O
- H(+) [hydron]: CHEBI:15378; formula H, charge 1; SMILES [H+]
Status: approved, chemically balanced.

Enzymes curated in Swiss-Prot (4 proteins, 4 organisms):
- Homo sapiens (Human): CHST10, Carbohydrate sulfotransferase 10 (O43529; physiological direction left-to-right; experimental; PMID:32149355)
- Rattus norvegicus (Rat): Chst10, Carbohydrate sulfotransferase 10 (O54702; physiological direction left-to-right; experimental; PMID:23723439)
- Mus musculus (Mouse): Chst10, Carbohydrate sulfotransferase 10 (Q6PGK7; physiological direction left-to-right; by similarity)
- Pongo abelii (Sumatran orangutan) (Pongo pygmaeus abelii): CHST10, Carbohydrate sulfotransferase 10 (Q5RBZ6; physiological direction left-to-right; by similarity)

Literature: PMID:32149355
